Organism: Drosophila melanogaster
Source: DroID transcription factor to gene interactions

Targets from REDfly-18-JAN-11 (5):
Antp CycE Dll dpp tsh

Transcription factor: abd-A (abdominal A)
